Chlorides (cpd26714) in ModelSEED biochemistry

formula ClR, charge 0; SMILES *Cl

Synonyms: an organic chloride; an organochlorine compound

MetaCyc Chlorides

Formed in:
- H2O2 + 2 H+ + Cl- + RH <=> 2 H2O + Chlorides (rxn19300, EC 1.11.1.10)
- H+ + Hypochlorous acid + RH <=> H2O + Chlorides (rxn22166, EC 1.11.2.-)
- H+ + RH + Hypochlorous acid <=> H2O + Chlorides (rxn40982)
- H2O2 + 2 H+ + Cl- + RH <=> 2 H2O + Chlorides (rxn46815, EC 1.11.1.10)